iECs_1301: Membrane Lipid Metabolism
Organism: Escherichia coli O157:H7 str. Sakai
52 reactions and 14 genes.

- Butanoyl-CoA + FAD <=> Crotonoyl-CoA + FADH2 in the cytosol. Acyl-CoA dehydrogenase (butanoyl-CoA) (EC 1.3.99.3, 1.3.8.1, 1.3.99.-, 1.3.3.6, 1.3.8.7), encoded by ECs0248.
- (S)-3-Hydroxybutanoyl-CoA <=> Crotonoyl-CoA + H2O in the cytosol. 3-hydroxyacyl-CoA dehydratase (3-hydroxybutanoyl-CoA) (EC 4.2.1.150, 4.2.1.17, 4.2.1.55), encoded by ECs4774 or ECs3224.
- FAD + Hexanoyl-CoA (n-C6:0CoA) <=> FADH2 + Trans-Hex-2-enoyl-CoA in the cytosol. Acyl-CoA dehydrogenase (hexanoyl-CoA) (EC 1.3.99.3), encoded by ECs0248.
- (S)-3-Hydroxyhexanoyl-CoA <=> H2O + Trans-Hex-2-enoyl-CoA in the cytosol. 3-hydroxyacyl-CoA dehydratase (3-hydroxyhexanoyl-CoA) (EC 4.2.1.17, 4.2.1.74), encoded by ECs4774 or ECs3224.
- FAD + Octanoyl-CoA (n-C8:0CoA) <=> FADH2 + Trans-Oct-2-enoyl-CoA in the cytosol. Acyl-CoA dehydrogenase (octanoyl-CoA) (EC 1.3.99.3, 1.3.99.-, 1.3.3.6, 1.3.8.8, 1.3.8.7), encoded by ECs0248.
- (S)-3-Hydroxyoctanoyl-CoA <=> H2O + Trans-Oct-2-enoyl-CoA in the cytosol. 3-hydroxyacyl-CoA dehydratase (3-hydroxyoctanoyl-CoA) (EC 4.2.1.17, 4.2.1.74), encoded by ECs4774 or ECs3224.
- Decanoyl-CoA (n-C10:0CoA) + FAD <=> Trans-Dec-2-enoyl-CoA + FADH2 in the cytosol. Acyl-CoA dehydrogenase (decanoyl-CoA) (EC 1.3.99.3), encoded by ECs0248.
- (S)-3-Hydroxydecanoyl-CoA <=> Trans-Dec-2-enoyl-CoA + H2O in the cytosol. 3-hydroxyacyl-CoA dehydratase (3-hydroxydecanoyl-CoA) (EC 4.2.1.17, 4.2.1.74), encoded by ECs4774 or ECs3224.
- Dodecanoyl-CoA (n-C12:0CoA) + FAD <=> Trans-Dodec-2-enoyl-CoA + FADH2 in the cytosol. Acyl-CoA dehydrogenase (dodecanoyl-CoA) (EC 1.3.99.3, 1.3.99.-, 1.3.3.6, 1.3.8.8, 1.3.8.7), encoded by ECs0248.
- (S)-3-Hydroxydodecanoyl-CoA <=> Trans-Dodec-2-enoyl-CoA + H2O in the cytosol. 3-hydroxyacyl-CoA dehydratase (3-hydroxydodecanoyl-CoA) (EC 4.2.1.17, 4.2.1.74), encoded by ECs4774 or ECs3224.
- FAD + Tetradecanoyl-CoA (n-C14:0CoA) <=> FADH2 + Trans-Tetradec-2-enoyl-CoA in the cytosol. Acyl-CoA dehydrogenase (tetradecanoyl-CoA) (EC 1.3.99.3, 1.3.8.9, 1.3.99.-, 1.3.3.6, 1.3.8.8, 1.3.8.7), encoded by ECs0248.
- Tetradecenoyl-CoA (n-C14:1CoA) <=> Trans-Tetradec-2-enoyl-CoA in the cytosol. 3-cis-2-trans-enoyl-CoA isomerase (EC 5.3.3.8), encoded by ECs4774.
- (S)-3-Hydroxytetradecanoyl-CoA <=> H2O + Trans-Tetradec-2-enoyl-CoA in the cytosol. 3-hydroxyacyl-CoA dehydratase (3-hydroxytetradecanoyl-CoA) (EC 4.2.1.17, 4.2.1.74), encoded by ECs4774 or ECs3224.
- FAD + Stearoyl-CoA (n-C18:0CoA) <=> FADH2 + Trans-Octadec-2-enoyl-CoA in the cytosol. Acyl-CoA dehydrogenase (octadecanoyl-CoA), encoded by ECs0248.
- Octadecenoyl-CoA (n-C18:1CoA) <=> Trans-Octadec-2-enoyl-CoA in the cytosol. 3-cis-2-trans-enoyl-CoA isomerase (EC 5.3.3.8), encoded by ECs4774.
- (S)-3-Hydroxyoctadecanoyl-CoA <=> H2O + Trans-Octadec-2-enoyl-CoA in the cytosol. 3-hydroxyacyl-CoA dehydratase (3-hydroxyoctadecanoyl-CoA) (EC 4.2.1.134, 4.2.1.17), encoded by ECs4774 or ECs3224.
- Hexadecenoyl-CoA (n-C16:1CoA) <=> Trans-Hexadec-2-enoyl-CoA in the cytosol. 3-cis-2-trans-enoyl-CoA isomerase (EC 5.3.3.8), encoded by ECs4774.
- FAD + Palmitoyl-CoA (n-C16:0CoA) <=> FADH2 + Trans-Hexadec-2-enoyl-CoA in the cytosol. Acyl-CoA dehydrogenase (hexadecanoyl-CoA) (EC 1.3.99.3, 1.3.8.9, 1.3.99.-, 1.3.3.6, 1.3.8.8, 1.3.8.7), encoded by ECs0248.
- (S)-3-Hydroxyhexadecanoyl-CoA <=> H2O + Trans-Hexadec-2-enoyl-CoA in the cytosol. 3-hydroxyacyl-CoA dehydratase (3-hydroxyhexadecanoyl-CoA) (EC 4.2.1.17, 4.2.1.74), encoded by ECs4774 or ECs3224.
- Octadecenoyl-CoA (n-C18:1CoA) => Trans-Octadec-2-enoyl-CoA in the cytosol. 3-cis-2-trans-enoyl-CoA isomerase (EC 5.3.3.8), encoded by ECs4774.
- Hexadecenoyl-CoA (n-C16:1CoA) => Trans-Hexadec-2-enoyl-CoA in the cytosol. 3-cis-2-trans-enoyl-CoA isomerase (EC 5.3.3.8), encoded by ECs4774.
- Tetradecenoyl-CoA (n-C14:1CoA) => Trans-Tetradec-2-enoyl-CoA in the cytosol. 3-cis-2-trans-enoyl-CoA isomerase (EC 5.3.3.8), encoded by ECs4774.
- Acetyl-CoA + ATP + Bicarbonate => ADP + H+ + Malonyl CoA + Phosphate in the cytosol. Acetyl-CoA carboxylase (EC 6.4.1.2), encoded by ECs0187 and ECs3200 and ECs4127 and ECs4128.
- Acyl carrier protein + Malonyl CoA <=> CoA + Malonyl-[acyl-carrier protein] in the cytosol. Malonyl-CoA-ACP transacylase (EC 2.3.1.85, 2.3.1.86, 2.3.1.0, 2.3.1.39, 2.3.1.-), encoded by ECs1472 and ECs1470.
- Acetyl-ACP + H+ + Malonyl-[acyl-carrier protein] => Acyl carrier protein + Acetoacetyl-ACP + CO2 in the cytosol. Beta-ketoacyl-ACP synthase (EC 2.3.1.180, 2.3.1.85, 2.3.1.86, 2.3.1.179, 2.3.1.-, 2.3.1.41), encoded by ECs3207 or ECs1473.
- Acyl carrier protein + Acetyl-CoA <=> Acetyl-ACP + CoA in the cytosol. Acetyl-CoA ACP transacylase (EC 2.3.1.180, 2.3.1.85, 2.3.1.86, 2.3.1.179, 2.3.1.-, 2.3.1.38, 2.3.1.41), encoded by ECs1472 and ECs1469.
- Acetyl-CoA + H+ + Malonyl-[acyl-carrier protein] => Acetoacetyl-ACP + CO2 + CoA in the cytosol. Beta-ketoacyl-ACP synthase (2) (EC 2.3.1.180), encoded by ECs1469.
- H+ + Malonyl-[acyl-carrier protein] => Acetyl-ACP + CO2 in the cytosol. Malonyl-ACP decarboxylase (EC 4.1.1.87), encoded by ECs3207.
- 2 Acetyl-CoA <=> Acetoacetyl-CoA + CoA in the cytosol. Acetyl-CoA C-acetyltransferase (EC 2.3.1.9), encoded by ECs3225 or ECs4773.
- Acetoacetyl-CoA + H+ + NADH <=> (S)-3-Hydroxybutanoyl-CoA + NAD+ in the cytosol. 3-hydroxyacyl-CoA dehydrogenase (acetoacetyl-CoA) (EC 1.1.1.35), encoded by ECs4774 or ECs3224.
- (S)-3-Hydroxybutanoyl-CoA + NAD+ => Acetoacetyl-CoA + H+ + NADH in the cytosol. 3-hydroxyacyl-CoA dehydrogenase (acetoacetyl-CoA) (EC 1.1.1.35), encoded by ECs4774 or ECs3224.
- Acetyl-CoA + Butanoyl-CoA <=> 3-Oxohexanoyl-CoA + CoA in the cytosol. Acetyl-CoA C-acyltransferase (butanoyl-CoA) (r) (EC 2.3.1.9, 2.3.1.16), encoded by ECs3225 or ECs4773.
- 3-Oxohexanoyl-CoA + H+ + NADH <=> (S)-3-Hydroxyhexanoyl-CoA + NAD+ in the cytosol. 3-hydroxyacyl-CoA dehydrogenase (3-oxohexanoyl-CoA) (EC 1.1.1.35, 1.1.1.211), encoded by ECs4774 or ECs3224.
- (S)-3-Hydroxyhexanoyl-CoA + NAD+ => 3-Oxohexanoyl-CoA + H+ + NADH in the cytosol. 3-hydroxyacyl-CoA dehydrogenase (3-oxohexanoyl-CoA) (EC 1.1.1.35, 1.1.1.211), encoded by ECs4774 or ECs3224.
- Acetyl-CoA + Hexanoyl-CoA (n-C6:0CoA) <=> 3-Oxooctanoyl-CoA + CoA in the cytosol. Acetyl-CoA C-acyltransferase (hexanoyl-CoA) (r) (EC 2.3.1.9), encoded by ECs3225 or ECs4773.
- 3-Oxooctanoyl-CoA + H+ + NADH <=> (S)-3-Hydroxyoctanoyl-CoA + NAD+ in the cytosol. 3-hydroxyacyl-CoA dehydrogenase (3-oxooctanoyl-CoA) (EC 1.1.1.35, 1.1.1.211), encoded by ECs4774 or ECs3224.
- (S)-3-Hydroxyoctanoyl-CoA + NAD+ => 3-Oxooctanoyl-CoA + H+ + NADH in the cytosol. 3-hydroxyacyl-CoA dehydrogenase (3-oxooctanoyl-CoA) (EC 1.1.1.35, 1.1.1.211), encoded by ECs3224 or ECs4774.
- Acetyl-CoA + Octanoyl-CoA (n-C8:0CoA) <=> 3-Oxodecanoyl-CoA + CoA in the cytosol. Acetyl-CoA C-acyltransferase (octanoyl-CoA) (r) (EC 2.3.1.9, 2.3.1.16), encoded by ECs3225 or ECs4773.
- 3-Oxodecanoyl-CoA + H+ + NADH <=> (S)-3-Hydroxydecanoyl-CoA + NAD+ in the cytosol. 3-hydroxyacyl-CoA dehydrogenase (3-oxodecanoyl-CoA) (EC 1.1.1.35, 1.1.1.211), encoded by ECs4774 or ECs3224.
- (S)-3-Hydroxydecanoyl-CoA + NAD+ => 3-Oxodecanoyl-CoA + H+ + NADH in the cytosol. 3-hydroxyacyl-CoA dehydrogenase (3-oxodecanoyl-CoA) (EC 1.1.1.35, 1.1.1.211), encoded by ECs4774 or ECs3224.
- Acetyl-CoA + Decanoyl-CoA (n-C10:0CoA) <=> 3-Oxododecanoyl-CoA + CoA in the cytosol. Acetyl-CoA C-acyltransferase (decanoyl-CoA) (r) (EC 2.3.1.9), encoded by ECs3225 or ECs4773.
- 3-Oxododecanoyl-CoA + H+ + NADH <=> (S)-3-Hydroxydodecanoyl-CoA + NAD+ in the cytosol. 3-hydroxyacyl-CoA dehydrogenase (3-oxododecanoyl-CoA) (EC 1.1.1.35, 1.1.1.211), encoded by ECs4774 or ECs3224.
- (S)-3-Hydroxydodecanoyl-CoA + NAD+ => 3-Oxododecanoyl-CoA + H+ + NADH in the cytosol. 3-hydroxyacyl-CoA dehydrogenase (3-oxododecanoyl-CoA) (EC 1.1.1.35, 1.1.1.211), encoded by ECs4774 or ECs3224.
- Acetyl-CoA + Dodecanoyl-CoA (n-C12:0CoA) <=> 3-Oxotetradecanoyl-CoA + CoA in the cytosol. Acetyl-CoA C-acyltransferase (dodecanoyl-CoA) (r) (EC 2.3.1.9, 2.3.1.16), encoded by ECs3225 or ECs4773.
- 3-Oxotetradecanoyl-CoA + H+ + NADH <=> (S)-3-Hydroxytetradecanoyl-CoA + NAD+ in the cytosol. 3-hydroxyacyl-CoA dehydrogenase (3-oxotetradecanoyl-CoA) (EC 1.1.1.35, 1.1.1.211), encoded by ECs4774 or ECs3224.
- (S)-3-Hydroxytetradecanoyl-CoA + NAD+ => 3-Oxotetradecanoyl-CoA + H+ + NADH in the cytosol. 3-hydroxyacyl-CoA dehydrogenase (3-oxotetradecanoyl-CoA) (EC 1.1.1.35, 1.1.1.211), encoded by ECs4774 or ECs3224.
- Acetyl-CoA + Tetradecanoyl-CoA (n-C14:0CoA) <=> 3-Oxohexadecanoyl-CoA + CoA in the cytosol. Acetyl-CoA C-acyltransferase (tetradecanoyl-CoA) (r) (EC 2.3.1.9, 2.3.1.16, 2.3.1.155), encoded by ECs3225 or ECs4773.
- 3-Oxohexadecanoyl-CoA + H+ + NADH <=> (S)-3-Hydroxyhexadecanoyl-CoA + NAD+ in the cytosol. 3-hydroxyacyl-CoA dehydrogenase (3-oxohexadecanoyl-CoA) (EC 1.1.1.35, 1.1.1.211), encoded by ECs4774 or ECs3224.
- (S)-3-Hydroxyhexadecanoyl-CoA + NAD+ => 3-Oxohexadecanoyl-CoA + H+ + NADH in the cytosol. 3-hydroxyacyl-CoA dehydrogenase (3-oxohexadecanoyl-CoA) (EC 1.1.1.35, 1.1.1.211), encoded by ECs4774 or ECs3224.
- 3-Oxooctadecanoyl-CoA + CoA <=> Acetyl-CoA + Palmitoyl-CoA (n-C16:0CoA) in the cytosol. Acetyl-CoA acyltransferase (hexadecanoyl-CoA), (r), encoded by ECs3225 or ECs4773.
- 3-Oxooctadecanoyl-CoA + H+ + NADH <=> (S)-3-Hydroxyoctadecanoyl-CoA + NAD+ in the cytosol. 3-hydroxyacyl-CoA dehydrogenase (3-oxooctadecanoyl-CoA), peroxisomal (EC 1.1.1.35), encoded by ECs4774 or ECs3224.
- (S)-3-Hydroxyoctadecanoyl-CoA + NAD+ => 3-Oxooctadecanoyl-CoA + H+ + NADH in the cytosol. 3-hydroxyacyl-CoA dehydrogenase (3-oxooctadecanoyl-CoA) (EC 1.1.1.35), encoded by ECs4774 or ECs3224.

Genes: ECs0187, ECs3200, ECs4127, ECs4128, ECs0248, ECs3225, ECs4773, ECs1472, ECs1469, ECs4774, ECs3224, ECs3207, ECs1473, ECs1470